Organism: Homo sapiens

Regulation collected from pathway and interaction resources:
- Signalling regulators without a cited paper, each activates [this complex]: BOC, CDON, GAS1, LRP2 [KEGG-MEDICUS]

Target: IHH+PTCH2
Identifier: complex of Q14623_Q9Y6C5